Organism: Mus musculus
Source: PhosphoSitePlus regulatory sites

Modified sites with a known effect (1):
- S1337 phosphorylation: RWEPRRTsPGMIDVR | function: intracellular localization | process: transcription, altered; signaling pathway regulation | note: 1) Localization of Gli proteins to cilicary tip 2) Hedghog pathway activation 3) Gli-mediated transcriptional output | PMID 25492966

Protein: Kif7 (kinesin family member 7)
Protein type: Microtubule-binding; Motor
UniProt: B7ZNG0
